Organism: Rickettsia canadensis (strain McKiel)

Sub-pathway: phosphatidylethanolamine from CDP-diacylglycerol
Step 2 of 2: Phosphatidylserine decarboxylase proenzyme, gene psd (A1E_01390), UniProt A8EXZ0, EC 4.1.1.65
  a 1,2-diacyl-sn-glycero-3-phospho-L-serine + H(+) = a 1,2-diacyl-sn-glycero-3-phosphoethanolamine + CO2 [RHEA:20828]
  Cofactors: pyruvate
  Location: Cell membrane; Peripheral membrane protein
  Evidence for the pathway: by sequence model

Pathway: phosphatidylethanolamine biosynthesis (phospholipid metabolism) in Rickettsia canadensis (strain McKiel).
